MNXR162601: Ribonucleoside-diphosphate reductase(UDP)(plasmoredoxin)

Reaction: Plasmoredoxin,oxidized + dUDP + H2O = Plasmoredoxin,reduced + UDP
Not balanced or not checked.
Compounds:
- Plasmoredoxin,oxidized (MNXM1094006; biggM:plrxox)
- dUDP (MNXM572; chebi:60471), C9H11N2O11P2, charge -3, SMILES O=C1C=CN([C@H]2C[C@H](O)[C@@H](COP(=O)([O-])OP(=O)([O-])[O-])O2)C(=O)N1
- H2O (WATER; mnx:WATER), H2O, charge 0, SMILES [H]O[H]
- Plasmoredoxin,reduced (MNXM1094007; biggM:plrxrd)
- UDP (MNXM1102128; chebi:58223), C9H11N2O12P2, charge -3, SMILES O=C1C=CN([C@@H]2O[C@H](COP(=O)([O-])OP(=O)([O-])[O-])[C@@H](O)[C@H]2O)C(=O)N1

The same reaction in each source database:
- BiGG RNDR4c (Ribonucleoside-diphosphate reductase(UDP)(plasmoredoxin)): DUDP C9H11N2O11P2 + H2O H2O + Plasmoredoxin,oxidized = UDP C9H11N2O12P2 + Plasmoredoxin,reduced
